# D;Mis;N
Organism: Homo sapiens
Source: CancerGeneCensus, mutation type

Members (3):
- DCC, MAP2K4, PTPRD